Left side:
- dADP [dADP(3−)]: CHEBI:57667; formula C10H12N5O9P2, charge -3; SMILES Nc1ncnc2c1ncn2[C@H]1C[C@H](O)[C@@H](COP(=O)([O-])OP(=O)([O-])[O-])O1
- H2O [water]: CHEBI:15377; formula H2O, charge 0; SMILES O
Right side:
- dAMP [2'-deoxyadenosine 5'-monophosphate(2−)]: CHEBI:58245; formula C10H12N5O6P, charge -2; SMILES Nc1ncnc2c1ncn2[C@H]1C[C@H](O)[C@@H](COP(=O)([O-])[O-])O1
- phosphate [hydrogenphosphate]: CHEBI:43474; formula HO4P, charge -2; SMILES O=P([O-])([O-])O
- H(+) [hydron]: CHEBI:15378; formula H, charge 1; SMILES [H+]
Reaction SMILES (left to right): NC1=NC=NC2=C1N=CN2[C@H]1C[C@H](O)[C@@H](COP(=O)([O-])OP(=O)([O-])[O-])O1.[H]O[H]>>NC1=NC=NC2=C1N=CN2[C@H]1C[C@H](O)[C@@H](COP(=O)([O-])[O-])O1.O=P([O-])([O-])O.[H+]
Status: approved, chemically balanced.

Enzymes curated in Swiss-Prot (5 proteins, 5 organisms):
- Homo sapiens (Human): NUDT5, ADP-sugar pyrophosphatase (Q9UKK9; physiological direction left-to-right; experimental; PMID:19699693)
- Staphylococcus aureus (strain NCTC 8325 / PS 47): SAOUHSC_02004, Nucleoside triphosphate/diphosphate phosphatase (Q2G2M8; experimental; PMID:27422825)
- Mus musculus (Mouse): Nudt5, ADP-sugar pyrophosphatase (Q9JKX6; physiological direction left-to-right; by similarity)
- Pongo abelii (Sumatran orangutan) (Pongo pygmaeus abelii): NUDT5, ADP-sugar pyrophosphatase (Q5RCY2; physiological direction left-to-right; by similarity)
- Rattus norvegicus (Rat): Nudt5, ADP-sugar pyrophosphatase (Q6AY63; physiological direction left-to-right; by similarity)

Literature: PMID:15576788

These participants make up RHEA:64928: dADP + H2O = dAMP + phosphate + H(+)
Cross-references: MetaCyc RXN-14215
Comment: RHEA:64928 part of RHEA:64924
Specific form of: a 2'-deoxyribonucleoside 5'-diphosphate + H2O = a 2'-deoxyribonucleoside 5'-phosphate + phosphate + H(+) (RHEA:64920)
